Nifedipine
Mus musculus, Comparative Toxicogenomics Database, MeSH D009543

Nifedipine results in decreased activity of protein:
- Cyp1a1, Cyp1a2, Cyp1b1, Cyp2a4, Cyp2b10, Cyp2c29, CYP2C9, CYP2D6, Cyp2e1, Cyp3a11, CYP3A4 (PMID 18420780)

Nifedipine results in decreased expression of mRNA:
- Csn2 (PMID 21167921)
- Nppa (PMID 20559781)

Interactions in context:
- Nifedipine inhibits the reaction [DMD gene mutant form results in increased expression of BAX mRNA] (PMID 24349043)
- CACNA1C protein affects the susceptibility to Nifedipine (PMID 18441296)
- Nifedipine inhibits the reaction [Cocaine results in increased expression of and results in increased phosphorylation of CAMK2A protein] (PMID 28194001)
- Nifedipine inhibits the reaction [Potassium Chloride results in increased phosphorylation of CREB1 protein] (PMID 20128810)
- Nifedipine promotes the reaction [Cadmium results in decreased expression of CSN2 mRNA] (PMID 21167921)
- CYP3A11 protein results in increased metabolism of Nifedipine (PMID 25956474, 30503582)
- [CYP3A11 protein results in increased metabolism of Nifedipine] which results in increased chemical synthesis of dehydronifedipine (PMID 30503582)
- Resveratrol inhibits the reaction [CYP3A11 protein results in increased metabolism of Nifedipine] (PMID 25956474)
- Nifedipine inhibits the reaction [DMD gene mutant form results in increased abundance of Calcium] (PMID 24349043)
- Nifedipine inhibits the reaction [DMD gene mutant form results in increased expression of NOS2 mRNA] (PMID 24349043)
- Nifedipine inhibits the reaction [DMD gene mutant form results in increased secretion of Adenosine Triphosphate] (PMID 24349043)
- Nifedipine inhibits the reaction [Cocaine results in increased expression of and results in increased phosphorylation of GRIA1 protein] (PMID 28194001)
- Nifedipine affects the reaction [Ptychodiscus brevis T2 toxin affects the phosphorylation of MAPK1 protein] (PMID 15086530)
- Nifedipine affects the reaction [Ptychodiscus brevis T2 toxin affects the phosphorylation of MAPK3 protein] (PMID 15086530)
- arachidonyltrifluoromethane promotes the reaction [Nifedipine inhibits the reaction [Tetrachlorodibenzodioxin results in increased expression of PTGS2 mRNA]] (PMID 19063610)
- Nifedipine inhibits the reaction [Tetrachlorodibenzodioxin results in increased expression of PTGS2 mRNA] (PMID 19063610)
- Nifedipine inhibits the reaction [Calcium results in increased expression of SLC23A2 mRNA] (PMID 12788230)
- Nifedipine inhibits the reaction [Phosphates results in increased expression of SLC23A2 mRNA] (PMID 12788230)
- Nifedipine inhibits the reaction [Calcium results in increased expression of SPP1 mRNA] (PMID 12788230)
- Nifedipine inhibits the reaction [Phosphates results in increased expression of SPP1 mRNA] (PMID 12788230)
- Nifedipine promotes the reaction [Cyclic AMP results in increased expression of STAR mRNA] (PMID 19822634)
- arachidonyltrifluoromethane promotes the reaction [Nifedipine inhibits the reaction [Tetrachlorodibenzodioxin results in increased expression of VEGFA mRNA]] (PMID 19063610)

Effects on cell and tissue processes:
- Nifedipine inhibits the reaction [Phenytoin results in increased androgen metabolic process], in Liver (PMID 19903449)
- Nifedipine inhibits the reaction [Phenytoin results in increased androgen metabolic process], in Brain, Microsomes (PMID 19226368)
- Nifedipine inhibits the reaction [[Phenytoin results in increased androgen metabolic process] which results in increased abundance of Hydroxytestosterones], in Brain, Microsomes (PMID 19226368)
- Nifedipine inhibits the reaction [[Phenytoin results in increased androgen metabolic process] which results in increased hydroxylation of Testosterone], in Liver (PMID 19903449)
- Nifedipine inhibits the reaction [[Phenytoin results in increased androgen metabolic process] which results in increased hydroxylation of Testosterone], in Brain, Microsomes (PMID 19226368)
- Nifedipine inhibits the reaction [[ST8SIA1 protein affects the abundance of Gangliosides] which results in decreased apoptotic process], in Neurons, Cell Line (PMID 11574545)
- [Nifedipine co-treated with 2-(2-(4-(4-nitrobenzyloxy)phenyl)ethyl)isothiourea methanesulfonate] inhibits the reaction [Ptychodiscus brevis T2 toxin results in increased calcium ion import], in Embryo, Mammalian, Neocortex, Neurons, Cells, Cultured (PMID 15086530)
- Nifedipine inhibits the reaction [Nicotine results in increased calcium ion import], in Insulin-Secreting Cells, Cell Line, Tumor, Intracellular Space (PMID 32473187)
- Nifedipine inhibits the reaction [ST8SIA1 protein affects calcium-mediated signaling], in Neurons, Cell Line (PMID 11574545)
- AKT1 protein affects the reaction [Nifedipine results in decreased cell dedifferentiation], in Aorta, Muscle, Smooth, Vascular, Cells, Cultured (PMID 20530298)
- AKT1 protein mutant form inhibits the reaction [Nifedipine results in decreased cell dedifferentiation], in Aorta, Muscle, Smooth, Vascular, Cells, Cultured (PMID 20530298)
- Nifedipine inhibits the reaction [Nicotine results in increased cellular senescence], in Insulin-Secreting Cells, Cell Line, Tumor (PMID 32473187)
- Nifedipine results in decreased heart contraction, in Embryo, Mammalian, Myocytes, Cardiac, Stem Cells, Cell Line (PMID 32446838)
- Nifedipine inhibits the reaction [Cocaine results in increased locomotion involved in locomotory behavior], in Ventral Tegmental Area (PMID 28194001)
- Nifedipine promotes the reaction [Copper Sulfate results in increased positive regulation of cell death], in Neurons, Cell Line, Tumor (PMID 25216733)
- Nifedipine inhibits the reaction [[Nicotine affects reactive oxygen species metabolic process] which results in increased abundance of Reactive Oxygen Species], in Insulin-Secreting Cells, Cell Line, Tumor (PMID 32473187)
- Nifedipine promotes the reaction [Hydrogen Sulfide results in decreased regulation of calcium ion transmembrane transport], in Cerebral Cortex, Neurons, Cells, Cultured (PMID 36882182)
- Nifedipine inhibits the reaction [4-OH-2',3,3',4',5'-pentachlorobiphenyl results in increased regulation of cytosolic calcium ion concentration], in Neocortex, Neurons, Cells, Cultured (PMID 19924679)
- Nifedipine promotes the reaction [Hydrogen Sulfide results in decreased regulation of cytosolic calcium ion concentration], in Cerebral Cortex, Neurons, Cells, Cultured (PMID 36882182)
- Nifedipine inhibits the reaction [DMD gene mutant form affects regulation of skeletal muscle contraction by regulation of release of sequestered calcium ion], in Muscle Fibers, Skeletal (PMID 24349043)
- Nifedipine inhibits the reaction [Cocaine results in increased sensitization], in Ventral Tegmental Area (PMID 28194001)
- Nifedipine inhibits the reaction [Phenytoin results in increased xenobiotic metabolic process], in Liver (PMID 19903449)
- Nifedipine inhibits the reaction [[Phenytoin results in increased xenobiotic metabolic process] which results in decreased alkylation of benzyloxyresorufin], in Liver (PMID 19903449)
